Relations of Homo sapiens ZNF708 in Comparative Toxicogenomics Database, through Pathway Commons

ZNF708 is affected by 2,2',4,4'-Tetrabromodiphenyl ether [PMID 19095052]; Aflatoxin B2 alpha [PMID 30157460]; N-methyl-4-phenylpyridinium [PMID 24810058]; aflatoxin B1 [PMID 27153756]; aflatoxin M1 [PMID 30928695]; aristolochic acid A [PMID 33212167]; benzo[a]pyrene [PMID 27901495]; benzo[e]pyrene [PMID 30157460]; dicrotophos [PMID 28302478]; doxorubicin [PMID 29803840]; ethyl methanesulfonate [PMID 23649840]; methapyrilene [PMID 30157460]; methyl methanesulfonate [PMID 23649840]; quercetin [PMID 21632981]; sunitinib [PMID 31533062]; trichostatin A [PMID 28542535]; valproic acid [PMID 23179753, 25979313, 27188386, 29154799].